One subsystem of OptFlux repository model iOD907, a genome-scale metabolic model of Kluyveromyces lactis NRRL Y-1140: 13 reactions and 18 genes.

reaction | equation | compartment | EC | gene rule | PMID
R00306 C3 (Cellobiose+H2O=>2D-Glucose) | C00001 H2O + C00185 Cellobiose → 2 C00031 D-Glucose | cytoplasmic | 3.2.1.21, 3.2.1.74 | BGLSA_KLULA_KLLA0E14631g or BGLSB_KLULA_KLLA0D00330g or BGLSC_KLULA_KLLA0E25081g | -
R00802 C9 (Sucrose+H2O=>beta-D-Fructose+alpha-D-Glucose) | C00001 H2O + C00089 Sucrose → C00267 alpha-D-Glucose + C02336 beta-D-Fructose | extracellular | 3.2.1.26 | INV1_KLLA0A10417g | -
R03921 C9 (Sucrose6-phosphate+H2O<=>beta-D-Fructose+alpha-D-Glucose6-phosphate) | C00001 H2O + C16688_Sucrose 6-phosphate_C12H23O14P ⇌ C00668_alpha-D-Glucose 6-phosphate_C6H13O9P + C02336 beta-D-Fructose | extracellular | 3.2.1.26 | INV1_KLLA0A10417g | -
R02737 C3 (UDP-glucose+alpha-D-Glucose6-phosphate=>UDP+alpha,alpha'-Trehalose6-phosphate) | C00029 UDP-glucose + C00668_alpha-D-Glucose 6-phosphate_C6H13O9P → C00689_alpha,alpha'-Trehalose 6-phosphate_C12H23O14P + C00015 UDP | cytoplasmic | 2.4.1.15 | TPS1_KLLA0B08822g | -
R03118 C3 (UDP-glucose<=>UDP+1,3-beta-D-Glucan) | C00029 UDP-glucose ⇌ C00965 1,3-beta-D-Glucan (C6H10O5)n + C00015 UDP | cytoplasmic | 2.4.1.34 | FKS1_KLULA_KLLA0B05841g or FKS3A_KLULA_KLLA0C14069g or FKS3B_KLULA_KLLA0C08888g | -
R03115 C3 (1,3-beta-D-Glucan+H2O=>alpha-D-Glucose) | C00001 H2O + C00965 1,3-beta-D-Glucan (C6H10O5)n → C00267 alpha-D-Glucose | cytoplasmic | 3.2.1.58 | BGL2_KLULA_KLLA0F03036g or EXG1_KLULA_KLLA0C05324g or EXG3_KLULA_KLLA0F18788g | -
R02778 C3 (alpha,alpha'-Trehalose6-phosphate+H2O=>alpha,alpha-Trehalose+Orthophosphate) | C00001 H2O + C00689_alpha,alpha'-Trehalose 6-phosphate_C12H23O14P → C01083 alpha,alpha-Trehalose + C00009 Orthophosphate | cytoplasmic | 3.1.3.12 | TPS2_KLULA_KLLA0E10143g | -
R00010 C3 (alpha,alpha-Trehalose+H2O=>2D-Glucose) | C00001 H2O + C01083 alpha,alpha-Trehalose → 2 C00031 D-Glucose | cytoplasmic | 3.2.1.28 | ATH1_KLULA_KLLA0E06645g or NTH1_KLLA0E17271g | -
R00026 C3 (Cellobiose+H2O=>2beta-D-Glucose) | C00001 H2O + C00185 Cellobiose → 2 C00221 beta-D-Glucose | cytoplasmic | 3.2.1.21 | BGLSA_KLULA_KLLA0E14631g or BGLSB_KLULA_KLLA0D00330g or BGLSC_KLULA_KLLA0E25081g | -
R03527 C3 (D-Glucoside+H2O=>ROH+alpha-D-Glucose) | C00001 H2O + C01798 D-Glucoside → C00267 alpha-D-Glucose + C01335 ROH HOR | cytoplasmic | 3.2.1.21 | BGLSA_KLULA_KLLA0E14631g or BGLSB_KLULA_KLLA0D00330g or BGLSC_KLULA_KLLA0E25081g | -
R00028 C3 (Maltose+H2O=>2alpha-D-Glucose) | C00001 H2O + C00208 Maltose → 2 C00267 alpha-D-Glucose | cytoplasmic | 3.2.1.20 | MAL22_KLLA0D19957g or MALX4A_KLULA_KLLA0B00242g or MALX4B_KLULA_KLLA0D00231g | -
R00292 C3 (UDP-glucose=>UDP+Amylose) | C00029 UDP-glucose → C00015 UDP + C00718 Amylose (C6H10O5)n | cytoplasmic | 2.4.1.11 | GSY2_KLULA_KLLA0F23133g | -
R01718 C3 (Isomaltose+H2O=>alpha-D-Glucose+D-Glucose) | C00001 H2O + C00252 Isomaltose → C00267 alpha-D-Glucose + C00031 D-Glucose | cytoplasmic | 3.2.1.10 | MAL22_KLLA0D19957g or MALX4A_KLULA_KLLA0B00242g or MALX4B_KLULA_KLLA0D00231g | -

Subsystem: Starch and sucrose metabolism